IARS protein (gene IARS, UniProt A7MBC5, BMDBP02473)

Organism: Bos taurus
Type: enzyme
General function: Translation, ribosomal structure and biogenesis

Reactions
Adenosine triphosphate + L-Isoleucine + tRNA(Ile) => Adenosine monophosphate + Pyrophosphate + L-Isoleucyl-tRNA(Ile)

Pathways
Protein Synthesis: Isoleucine (SMP0119393)

Associated metabolites
Zinc